Summary of radiation-induced long-term alterations, local and systemic, in relation to mammary glands
Exposure to Ionizing Radiation Causes Long-Term Increase in Serum Estradiol and Activation of PI3K-Akt Signaling Pathway in Mouse Mammary Gland. Shubhankar Suman, et al. Int J Radiat Oncol Biol Phys. ;84(2):500-507. PMC3580184, Fig. 6
